3-Carboxy-1-hydroxypropyl-ThPP (cpd03189) in ModelSEED biochemistry

formula C16H22N4O10P2S, charge -2, mass 524.0; SMILES Cc1ncc(C[n+]2c(C(O)CCC(=O)[O-])sc(CCOP(=O)([O-])OP(=O)([O-])O)c2C)c(N)n1; InChIKey ZWUKRGPVMMTMAF-UHFFFAOYSA-L

KEGG C05381

Formed in:
- 2-Oxoglutarate + TPP + H+ <=> CO2 + 3-Carboxy-1-hydroxypropyl-ThPP (rxn00441, EC 1.2.4.2)
Consumed in:
- Lipoamide + 3-Carboxy-1-hydroxypropyl-ThPP <=> TPP + S-Succinyldihydrolipoamide (rxn02376, EC 1.2.4.2)
- 3-Carboxy-1-hydroxypropyl-ThPP + Enzyme N6-(lipoyl)lysine <=> TPP + [Dihydrolipoyllysine-residue succinyltransferase] S-succinyldihydrolipoyllysine (rxn31243, EC 1.2.4.2)